Deleted entry
EC 2.1.1.124
Class: Transferases > Transferring one-carbon groups > Methyltransferases

Comment:
* Deleted entry: [cytochrome c]-arginine N-methyltransferase. Now covered by EC 2.1.1.319, type I protein arginine methyltransferase, EC 2.1.1.320, type II protein arginine methyltransferase, EC 2.1.1.321, type III protein arginine methyltransferase and EC 2.1.1.322, type IV protein arginine methyltransferase

History:
* EC 2.1.1.124 created 1999 (EC 2.1.1.23 created 1972, modified 1976, modified 1983, part incorporated 1999), deleted 2015
